Relations of Homo sapiens SNORD114-12 in Comparative Toxicogenomics Database, through Pathway Commons

SNORD114-12 is affected by benzo[a]pyrene [PMID 27901495]; methylisothiazolinone [PMID 31629900].